Solute:sodium symporter family

Organism: Bacillus subtilis 168
Source: SubtiWiki functional category

Genes and their functions:
- alsT (BSU_18120): uptake of glutamine
   product: putative glutamine transporter
   localization: cell membrane (according to Swiss-Prot), membrane [PMID 18763711]
- glnT (BSU_02420): glutamine uptake
   product: glutamine transporter (proton symport)
   localization: cell membrane (according to UniProt)
- gltT (BSU_10220): glutamate and aspartate uptake
   product: major Na+-coupled glutamate/ aspartate symport protein
   reaction: uptake of glutamate and aspartate; uptake of glyphosate and glufosinate [PMID 30666812]
   effectors: aspartate uptake is competitively inhibited by glutamate [PMID 29995990]
   kinetics: Km values: 37 +/- 5 µM for glutamate, 41 +/- 9 µM for aspartate [PMID 25344233]; KS for glutamate:; - 300 nM (at external KCl concentration of 0.1 mM) [PMID 33481774]; - 60 nM (at external KCl concentration of 5 mM) [PMID 33481774]
   localization: cell membrane [PMID 18763711]
- opuE (BSU_06660): compatible solute transport
   product: proline transporter
   localization: cell membrane (according to UniProt)
- putP (BSU_03220): proline uptake
   product: high affinity proline permease
   reaction: uptake of proline coupled to the uptake of sodium ions
   localization: cell membrane (according to UniProt)
- yodF (BSU_19580): unknown
   reaction: in some database, the protein is annotated as being similar to proline permease, however, it is not involved in proline transport [PMID 24142252]
   localization: membrane [PMID 18763711]
- ywcA (BSU_38240): unknown
   reaction: the protein is involved in acetate transport [PMID 26060272]; the protein is not involved in proline transport [PMID 24142252]
   localization: cell membrane (according to UniProt)

Parent categories: Cellular processes > Transporters > Transporters/ other > Amino acid transporters
